Organism: Vitex agnus-castus
EC: 4.2.3.19
Specific function: Involved in the biosynthesis of labdane-type diterpenoid including cleroda-dienols, and peregrinol lactones and furan derivatives, dopaminergic diterpenoids that can bind to dopamine receptors in the human pituitary gland, have probably ability to lower prolactin levels, and are used to treat menstrual cycle disorders (e.g. premenstrual syndrome and mastodynia) (Probable). Terpene synthase that produces ent-kaurene from ent-copalyl diphosphate (PubMed:29315936).
Domains: Terpene_synth (PF01397), Terpene_synth_C (PF03936)

## Pathways
gibberellin biosynthesis

## Gene Ontology
Biological process: gibberellin biosynthetic process
Cellular component: chloroplast membrane; integral to membrane
Molecular function: magnesium ion binding; ent-kaurene synthase activity

## References
PMID 29315936, PMID 12809367, PMID 30468448

Protein: Ent-kaurene synthase TSP4, chloroplastic (gene TPS4, UniProt A0A2K9RFY0, HMDBP13413); also called Terpene synthase 4, VacTPS4